N-methylthiourea
Homo sapiens, Comparative Toxicogenomics Database, MeSH C002267

Interactions in context:
- CYP2A6 protein results in increased abundance of N-methylthiourea (PMID 34788025)
- [CYP2A6 protein results in increased metabolism of Methimazole] which results in increased abundance of N-methylthiourea (PMID 34788025)
- Tranylcypromine inhibits the reaction [CYP2A6 protein results in increased abundance of N-methylthiourea] (PMID 34788025)
- Tranylcypromine inhibits the reaction [[CYP2A6 protein results in increased metabolism of Methimazole] which results in increased abundance of N-methylthiourea] (PMID 34788025)
